Pathway: dTTP biosynthesis
Organism: Vaccinia virus (strain Western Reserve) (VACV) (Vaccinia virus (strain WR))

Class: Pyrimidine metabolism

Member: Thymidylate kinase, gene OPG178 (VACWR174), UniProt Q80HT9, EC 2.7.4.9
  dTMP + ATP = dTDP + ADP [RHEA:13517] PMID:16336263
  Function: Poxvirus TMP kinase is able to phosphorylate dTMP, dUMP and also dGMP from any purine and pyrimidine nucleoside triphosphate. The large substrate specificity is explained by the presence of a canal connecting the edge of the dimer interface to the TMP base binding pocket, canal not found in the human homolog.
